L-arginine biosynthesis in Clavibacter michiganensis subsp. michiganensis (strain NCPPB 382)

Class: Amino-acid biosynthesis

Sub-pathway: N(2)-acetyl-L-ornithine from L-glutamate
Step 2 of 4: Acetylglutamate kinase, gene argB (CMM_1999), UniProt A5CSJ6, EC 2.7.2.8
  N-acetyl-L-glutamate + ATP = N-acetyl-L-glutamyl 5-phosphate + ADP [RHEA:14629]
  Location: Cytoplasm
  Function: Catalyzes the ATP-dependent phosphorylation of N-acetyl-L-glutamate.
  Evidence for the pathway: by sequence model
Step 3 of 4: N-acetyl-gamma-glutamyl-phosphate reductase, gene argC (CMM_2001), UniProt A5CSI9, EC 1.2.1.38
  N-acetyl-L-glutamate 5-semialdehyde + phosphate + NADP(+) = N-acetyl-L-glutamyl 5-phosphate + NADPH + H(+) [RHEA:21588]
  Location: Cytoplasm
  Function: Catalyzes the NADPH-dependent reduction of N-acetyl-5-glutamyl phosphate to yield N-acetyl-L-glutamate 5-semialdehyde.
  Evidence for the pathway: by sequence model

Sub-pathway: carbamoyl phosphate from bicarbonate
Step 1 of 1: Carbamoyl phosphate synthase large chain, gene carB (CMM_1782), UniProt A5CRX5, EC 6.3.4.16, 6.3.5.5
  hydrogencarbonate + L-glutamine + 2 ATP + H2O = carbamoyl phosphate + L-glutamate + 2 ADP + phosphate + 2 H(+) [RHEA:18633]
  hydrogencarbonate + NH4(+) + 2 ATP = carbamoyl phosphate + 2 ADP + phosphate + 2 H(+) [RHEA:18029]
  Cofactors: Mg(2+), Mn(2+)
  Evidence for the pathway: by sequence model

Sub-pathway: L-arginine from L-ornithine and carbamoyl phosphate
Step 1 of 3: Ornithine carbamoyltransferase, gene argF (CMM_1997), UniProt A5CSJ2, EC 2.1.3.3
  carbamoyl phosphate + L-ornithine = L-citrulline + phosphate + H(+) [RHEA:19513]
  Location: Cytoplasm
  Function: Reversibly catalyzes the transfer of the carbamoyl group from carbamoyl phosphate (CP) to the N(epsilon) atom of ornithine (ORN) to produce L-citrulline.
  Evidence for the pathway: by sequence model
Step 2 of 3: Argininosuccinate synthase, gene argG (CMM_1996), UniProt A5CSJ0, EC 6.3.4.5
  L-citrulline + L-aspartate + ATP = 2-(N(omega)-L-arginino)succinate + AMP + diphosphate + H(+) [RHEA:10932]
  Location: Cytoplasm
  Evidence for the pathway: by sequence model
Step 3 of 3: Argininosuccinate lyase, gene argH (CMM_1995), UniProt A5CSI8, EC 4.3.2.1
  2-(N(omega)-L-arginino)succinate = fumarate + L-arginine [RHEA:24020]
  Location: Cytoplasm
  Evidence for the pathway: by sequence model
